pomk (ZFIN:ZDB-GENE-041114-119)
Organism: Danio rerio
Type: Gene Ontology causal activity model

Annotated activities:
- pomk has ADP binding [direct assay: PMID 27879205]
- pomk has kinase activity [direct assay: PMID 27879205]
- pomk acts causally upstream of or within swimming [mutant phenotype: PMID 24925318]
- pomk acts causally upstream of or within muscle structure development [mutant phenotype: PMID 24925318]
- pomk has polysaccharide binding [direct assay: PMID 27879205]